AT1G73920, alpha/beta-hydrolase domain-containing protein (Arabidopsis thaliana)

Lipid-related gene in the LIPID MAPS Proteome Database (LMP009819). Gene ID 843729. UniProt F4HS17, Q949N8.

Synonyms: F2P9.21; F2P9_21
GO function: hydrolase activity (IEA)
GO process: lipid metabolic process (IEA)
Domains: Alpha/Beta hydrolase fold; Partial AB-hydrolase lipase domain